Phosphoglycerate mutase protein family

Functional roles, each with the reactions it catalyses.

2,3-bisphosphoglycerate-independent phosphoglycerate mutase (EC 5.4.2.1)
  rxn01106: 2-Phospho-D-glycerate <=> 3-Phosphoglycerate
Phosphoglycerate mutase (EC 5.4.2.1)
  rxn01106: 2-Phospho-D-glycerate <=> 3-Phosphoglycerate
Alpha-ribazole-5'-phosphate phosphatase (EC 3.1.3.73)
  rxn03150: H2O + alpha-Ribazole 5'-phosphate => Phosphate + alpha-Ribazole

Class: Experimental Subsystems